MNXR186118: reaction in the MetaNetX namespace

Reaction: 1-4-alpha-D-Glucan (MNXM733516) = Alpha-6-alpha-14-glucans (MNXM744276)
Not balanced or not checked.
Compounds:
- 1-4-alpha-D-Glucan (MNXM733516; seedM:cpd21754), C24H40O21*2, charge 0, SMILES [*]O[C@H]1O[C@H](CO)[C@@H](O[C@H]2O[C@H](CO)[C@@H](O[C@H]3O[C@H](CO)[C@@H](O[C@H]4O[C@H](CO)[C@@H](O[*])[C@H](O)[C@H]4O)[C@H](O)[C@H]3O)[C@H](O)[C@H]2O)[C@H](O)[C@H]1O
- Alpha-6-alpha-14-glucans (MNXM744276; seedM:cpd36658), C30H50O26*2, charge 0, SMILES [*]O[C@H]1O[C@H](CO)[C@@H](O[C@H]2O[C@H](CO[C@H]3O[C@H](CO)[C@@H](O)[C@H](O)[C@H]3O)[C@@H](O[C@H]3O[C@H](CO)[C@@H](O[C@H]4O[C@H](CO)[C@@H](O[*])[C@H](O)[C@H]4O)[C@H](O)[C@H]3O)[C@H](O)[C@H]2O)[C@H](O)[C@H]1O

The same reaction in each source database:
- ModelSEED rxn45117: 1-4-alpha-D-Glucan = Alpha-6-alpha-14-glucans
